Reaction catalysed:
- Hydrolyzes the polyester poly{oxycarbonyl[(R)-2-pentylethylene]} to oligomers

Swiss-Prot proteins (1 in 1 organisms):
- Pseudomonas fluorescens: phaZ (Q51718)

This is EC 3.1.1.76, poly(3-hydroxyoctanoate) depolymerase.
Other names: PHA depolymerase; PHO depolymerase; poly(3HO) depolymerase; poly(HA) depolymerase; poly(HAMCL) depolymerase; poly[(R)-3-hydroxyoctanoate] hydrolase; poly[(R)-hydroxyalkanoic acid] depolymerase
Class: Hydrolases (EC 3.-.-.-) > Acting on ester bonds (EC 3.1.-.-) > Carboxylic ester hydrolases (EC 3.1.1.-)
Comments:
- The main product after prolonged incubation is the dimer.
- Besides hydrolyzing polymers of 3-hydroxyoctanoic acid, the enzyme also hydrolyzes other polymers derived from medium-chain-length (C6-C12) hydroxyalkanoic acids and copolymers of mixtures of these.
- It also hydrolyzes p-nitrophenyl esters of fatty acids.
- Polymers of short-chain-length hydroxyalkanoic acids such as poly[(R)-3-hydroxybutanoic acid] and poly[(R)-3-hydroxypentanoic acid] are not hydrolyzed.
